TPP regulon
Erwinia carotovora subsp. atroseptica SCRI1043, RegPrecise 3

Biological process: Thiamine biosynthesis
Effector: Thiamine pyrophosphate
Regulator family: RF00059
Regulog: TPP - Enterobacteriales
Regulator type: RNA regulatory element
Size: 11 genes in 3 operons
Method: comparative genomics reconstruction; positions are relative to the first gene's start codon

Regulated operons:
Operon thiM-thiD
  Element: AGTACATGACTCGGG... at -133 (score 67)
  thiM (ECA3197): Hydroxyethylthiazole kinase (EC 2.7.1.50)
  thiD (ECA3196): Phosphomethylpyrimidine kinase (EC 2.7.4.7)
Operon thiC-thiE-thiF-thiS-thiG-thiH
  Element: GCAAATCTTGTCGGA... at -253 (score 69.1)
  thiC (ECA0232): Phosphomethylpyrimidine synthase ThiC
  thiE (ECA0231): Thiamin-phosphate pyrophosphorylase (EC 2.5.1.3)
  thiF (ECA0230): Sulfur carrier protein adenylyltransferase ThiF
  thiS (ECA0229A): Sulfur carrier protein ThiS
  thiG (ECA0229): Thiazole synthase
  thiH (ECA0228): 2-iminoacetate synthase (EC 1.3.99.n2)
Operon thiB-thiP-thiQ
  Element: CGTTCTCAACGGGGT... at -176 (score 70.1)
  thiB (ECA3844): Thiamin ABC transporter, substrate-binding component
  thiP (ECA3845): Thiamin ABC transporter, transmembrane component
  thiQ (ECA3846): Thiamin ABC transporter, ATPase component / Thiamine transport ATP-binding protein thiQ
